MNXR156412: Uptake of 6-exomethylene-lovastatin by hepatocytes

Reaction: 6'-exomethylene-lovastatin lactone form [side 1] = 6'-exomethylene-lovastatin lactone form [side 2]
Mass and charge balanced. Transport between compartments.
Compounds:
- 6'-exomethylene-lovastatin lactone form (MNXM744470; biggM:6melvst), C24H34O5, charge 0, SMILES C=C1C=C2C=CC(C)C(CCC3CC(O)CC(=O)O3)C2C(OC(=O)C(C)CC)C1

The same reaction in each source database:
- BiGG 6MELVSTitr: 6'-exomethylene-lovastatin lactone form [cytosol] = 6'-exomethylene-lovastatin lactone form [endoplasmic reticulum]
- BiGG 6MELVSTthep (Uptake of 6-exomethylene-lovastatin by hepatocytes): 6'-exomethylene-lovastatin lactone form [cytosol] = 6'-exomethylene-lovastatin lactone form [extracellular]
- BiGG EX_6melvst_e (Exchange reaction for 6-exomethylene-lovastatin in portal blood): 6'-exomethylene-lovastatin lactone form [model boundary] = 6'-exomethylene-lovastatin lactone form [extracellular]
- VMH 6MELVSTitr: 6-exomethylene-lovastatin lactone form [endoplasmic reticulum] => 6-exomethylene-lovastatin lactone form [cytosol]
- VMH 6MELVSTthep: 6-exomethylene-lovastatin lactone form [extracellular] => 6-exomethylene-lovastatin lactone form [cytosol]
